MNXR133596: phosphoinositide 5-phosphatase

Reaction: Inositol 2,4,5,6-tetrakisphosphate (MNXM164846) + H2O (WATER) = Inositol 2,4,6-trisphosphate (MNXM168000) + phosphate (MNXM9)
Not balanced or not checked.
Compounds:
- Inositol 2,4,5,6-tetrakisphosphate (MNXM164846; sabiorkM:23069)
- H2O (WATER; mnx:WATER), H2O, charge 0, SMILES [H]O[H]
- Inositol 2,4,6-trisphosphate (MNXM168000; sabiorkM:23071)
- phosphate (MNXM9; chebi:43474), HO4P, charge -2, SMILES [H]OP(=O)([O-])[O-]
EC numbers: 3.1.3.36 (phosphoinositide 5-phosphatase)

The same reaction in each source database:
- SABIO-RK 7974: H2O + Inositol 2,4,5,6-tetrakisphosphate = Phosphate + Inositol 2,4,6-trisphosphate
